Atenolol
Cavia, Comparative Toxicogenomics Database, MeSH D001262

Interactions in context:
- Atenolol binds to and results in decreased activity of ADRB1 protein (PMID 12021574, 8043010, 9593075)
- Atenolol binds to and results in decreased activity of ADRB2 protein (PMID 12021574)
